Ovalbumin (part 8 of 10)
Mus musculus, Comparative Toxicogenomics Database, MeSH D010047

- [Nanotubes, Carbon co-treated with Ovalbumin] results in increased apoptotic process, in Lung (PMID 25807359)
- Ovalbumin results in increased apoptotic process, in Lung (PMID 25807359)
- STAT1 protein affects the reaction [[Nanotubes, Carbon co-treated with Ovalbumin] results in increased apoptotic process], in Lung (PMID 25807359)
- STAT1 protein affects the reaction [Ovalbumin results in increased apoptotic process], in Lung (PMID 25807359)
- [[caffeic acid results in increased catechol oxidase activity] which results in increased peptide cross-linking] which results in increased metabolism of and results in decreased susceptibility to Ovalbumin, in Immune System (PMID 29170047)
- [[caffeic acid results in increased catechol oxidase activity] which results in increased peptide cross-linking] which results in increased metabolism of and results in decreased susceptibility to Ovalbumin, in Spleen, Leukocytes, Cells, Cultured (PMID 29170047)
- Dexamethasone inhibits the reaction [Ovalbumin results in increased cell migration], in Nose (PMID 31669322)
- Dexamethasone inhibits the reaction [[Ovalbumin results in increased cell migration] which results in increased eosinophil migration], in Nose (PMID 31669322)
- Ovalbumin results in increased cell migration, in Nose (PMID 31669322)
- [Ovalbumin results in increased cell migration] which results in increased eosinophil migration, in Nose (PMID 31669322)
- saikosaponin D inhibits the reaction [Ovalbumin results in increased cell migration], in Nose (PMID 31669322)
- saikosaponin D inhibits the reaction [[Ovalbumin results in increased cell migration] which results in increased eosinophil migration], in Nose (PMID 31669322)
- dioscin inhibits the reaction [[Ovalbumin co-treated with Aluminum Hydroxide] results in increased cell population proliferation], in Bronchioles, Goblet Cells (PMID 35481609)
- [Ovalbumin co-treated with Aluminum Hydroxide] results in increased cell population proliferation, in Bronchioles, Goblet Cells (PMID 35481609)
- [Ovalbumin co-treated with bisphenol A] results in increased cell population proliferation, in Lymph Nodes, Mediastinum, Cells, Cultured (PMID 31788436)
- Ovalbumin results in increased cell population proliferation, in Lymph Nodes, Mediastinum, Cells, Cultured (PMID 31788436)
- Ovalbumin results in increased cell population proliferation, in Lung, Goblet Cells (PMID 29545090)
- [bisphenol A co-treated with Ovalbumin] results in decreased cell proliferation in bone marrow, in Bone Marrow Cells (PMID 31788436)
- Ovalbumin results in decreased cell proliferation in bone marrow, in Bone Marrow Cells (PMID 31788436)
- [Ozone co-treated with Ovalbumin] results in decreased cell redox homeostasis, in Lung (PMID 29499403)
- alpha-Tocopherol inhibits the reaction [Ozone promotes the reaction [Ovalbumin results in increased cellular extravasation]], in Lung (PMID 29284473)
- Ovalbumin results in increased cellular extravasation, in Lung (PMID 29284473)
- [Ozone co-treated with Ovalbumin] results in increased cellular extravasation, in Lung (PMID 29499403)
- Ozone promotes the reaction [Ovalbumin results in increased cellular extravasation], in Lung (PMID 29284473)
- SB 239063 inhibits the reaction [Ozone promotes the reaction [Ovalbumin results in increased cellular extravasation]], in Lung (PMID 29284473)
- [Ovalbumin co-treated with Particulate Matter] results in increased collagen biosynthetic process, in Lung (PMID 35335934)
- Curcumin inhibits the reaction [[[Ovalbumin co-treated with lipopolysaccharide, Escherichia coli O111 B4] results in increased collagen fibril organization] which results in increased abundance of Hydroxyproline], in Lung (PMID 34998855)
- [Dexamethasone co-treated with Curcumin] inhibits the reaction [[[Ovalbumin co-treated with lipopolysaccharide, Escherichia coli O111 B4] results in increased collagen fibril organization] which results in increased abundance of Hydroxyproline], in Lung (PMID 34998855)
- dioscin inhibits the reaction [[[Ovalbumin co-treated with Aluminum Hydroxide] results in increased collagen fibril organization] which results in increased abundance of Hydroxyproline], in Lung (PMID 35481609)
- lipoxin A4 inhibits the reaction [Ovalbumin results in increased collagen fibril organization], in Lung (PMID 34537180)
- [Nanotubes, Carbon co-treated with Ovalbumin] results in increased collagen fibril organization, in Lung (PMID 25807359)
- [Ovalbumin co-treated with Aluminum Hydroxide] results in increased collagen fibril organization, in Lung (PMID 35481609)
- [[Ovalbumin co-treated with Aluminum Hydroxide] results in increased collagen fibril organization] which results in increased abundance of Hydroxyproline, in Lung (PMID 35481609)
- [Ovalbumin co-treated with lipopolysaccharide, Escherichia coli O111 B4] results in increased collagen fibril organization, in Lung (PMID 34998855)
- [[Ovalbumin co-treated with lipopolysaccharide, Escherichia coli O111 B4] results in increased collagen fibril organization] which results in increased abundance of Hydroxyproline, in Lung (PMID 34998855)
- Ovalbumin results in increased collagen fibril organization, in Lung (PMID 34537180)
- STAT1 protein affects the reaction [[Nanotubes, Carbon co-treated with Ovalbumin] results in increased collagen fibril organization], in Lung (PMID 25807359)
- [STAT1 protein affects the susceptibility to Ovalbumin] which affects collagen fibril organization, in Lung (PMID 25807359)
- [asarum oil results in increased abundance of Oils, Volatile] inhibits the reaction [[Ovalbumin co-treated with Particulate Matter] results in increased collagen metabolic process], in Lung (PMID 35335934)
- Dexamethasone inhibits the reaction [[Ovalbumin co-treated with Particulate Matter] results in increased collagen metabolic process], in Lung (PMID 35335934)
- Curcumin inhibits the reaction [[[Ovalbumin co-treated with lipopolysaccharide, Escherichia coli O111 B4] affects creatine metabolic process] which results in increased abundance of Creatine], in Serum (PMID 34998855)
- [Dexamethasone co-treated with Curcumin] inhibits the reaction [[[Ovalbumin co-treated with lipopolysaccharide, Escherichia coli O111 B4] affects creatine metabolic process] which results in increased abundance of Creatine], in Serum (PMID 34998855)
- Dexamethasone inhibits the reaction [[[Ovalbumin co-treated with lipopolysaccharide, Escherichia coli O111 B4] affects creatine metabolic process] which results in increased abundance of Creatine], in Serum (PMID 34998855)
- [Ovalbumin co-treated with lipopolysaccharide, Escherichia coli O111 B4] affects creatine metabolic process, in Serum (PMID 34998855)
- [[Ovalbumin co-treated with lipopolysaccharide, Escherichia coli O111 B4] affects creatine metabolic process] which results in increased abundance of Creatine, in Serum (PMID 34998855)
- Ovalbumin results in decreased detection of chemical stimulus involved in sensory perception of smell, in Nose (PMID 34624383)
- hydroxysafflor yellow A inhibits the reaction [[Ovalbumin results in increased detection of oxidative stress] which results in increased abundance of Malondialdehyde] (PMID 37195255)
- Ovalbumin results in increased detection of oxidative stress (PMID 37195255)
- [Ovalbumin results in increased detection of oxidative stress] which results in increased abundance of Malondialdehyde (PMID 37195255)
- [Ovalbumin co-treated with butylbenzyl phthalate] affects DNA methylation, in Lung (PMID 28392331)
- 2-(1,3-dimethyl-2,6-dioxo-1,2,3,6-tetrahydro-7H-purin-7-yl)-N-(4-isopropylphenyl)acetamide inhibits the reaction [[Ovalbumin co-treated with Formaldehyde] results in increased eosinophil extravasation], in Lung (PMID 23671638)
- [Air Pollutants results in increased abundance of Ozone] promotes the reaction [Ovalbumin results in increased eosinophil extravasation], in Pulmonary Alveoli (PMID 24188200)
- Apigenin inhibits the reaction [Ovalbumin results in increased eosinophil extravasation], in Nasal Mucosa (PMID 36350155)
- capsazepine inhibits the reaction [[Ovalbumin co-treated with Formaldehyde] results in increased eosinophil extravasation], in Lung (PMID 23671638)
- [Dexamethasone co-treated with SB 239063] inhibits the reaction [[Air Pollutants results in increased abundance of Ozone] promotes the reaction [Ovalbumin results in increased eosinophil extravasation]], in Pulmonary Alveoli (PMID 24188200)
- [Ovalbumin co-treated with Formaldehyde] results in increased eosinophil extravasation, in Lung (PMID 23671638)
- Ovalbumin results in increased eosinophil extravasation, in Nasal Mucosa (PMID 36350155)
- Ovalbumin results in increased eosinophil extravasation, in Lung (PMID 29284473)
- Ovalbumin results in increased eosinophil extravasation, in Pulmonary Alveoli (PMID 23747851, 24188200, 25287866)
- Ozone promotes the reaction [Ovalbumin results in increased eosinophil extravasation], in Lung (PMID 29284473)
- SB 239063 inhibits the reaction [Ovalbumin results in increased eosinophil extravasation], in Pulmonary Alveoli (PMID 25287866)
- SB 239063 inhibits the reaction [Ozone promotes the reaction [Ovalbumin results in increased eosinophil extravasation]], in Lung (PMID 29284473)
- [[Air Pollutants results in increased abundance of Particulate Matter] which co-treated with Ovalbumin] results in increased eosinophil migration, in Lung (PMID 36068749)
- [asarum oil results in increased abundance of Oils, Volatile] inhibits the reaction [[[Ovalbumin co-treated with Particulate Matter] results in increased leukocyte migration involved in inflammatory response] which results in increased eosinophil migration], in Lung, Eosinophils (PMID 35335934)
- Azacitidine inhibits the reaction [[Ovalbumin co-treated with butylbenzyl phthalate] results in increased eosinophil migration], in Lung (PMID 28392331)
- Azacitidine inhibits the reaction [[[Ovalbumin co-treated with butylbenzyl phthalate] results in increased inflammatory response] which results in increased eosinophil migration], in Lung (PMID 28392331)
- [bisphenol A results in increased susceptibility to Ovalbumin] which results in increased eosinophil migration, in Lung (PMID 32012983)
- [[bisphenol A results in increased susceptibility to Ovalbumin] which results in increased inflammatory response] which results in increased eosinophil migration, in Lung (PMID 32012983)
- Dexamethasone inhibits the reaction [[Ovalbumin co-treated with Particulate Matter] results in increased eosinophil migration], in Lung, Eosinophils (PMID 35335934)
- Dexamethasone inhibits the reaction [[[Ovalbumin co-treated with Particulate Matter] results in increased leukocyte migration involved in inflammatory response] which results in increased eosinophil migration], in Lung, Eosinophils (PMID 35335934)
- Dexamethasone inhibits the reaction [[Ovalbumin results in increased leukocyte migration involved in inflammatory response] which results in increased eosinophil migration], in Lung (PMID 37004399)
- [[Dibutyl Phthalate co-treated with Ovalbumin] results in increased leukocyte migration involved in inflammatory response] which results in increased eosinophil migration, in Skin (PMID 30551395)
- hydroxysafflor yellow A inhibits the reaction [Ovalbumin results in increased eosinophil migration], in Nose (PMID 37195255)
- lipoxin A4 inhibits the reaction [Ovalbumin results in increased eosinophil migration], in Lung, Eosinophils (PMID 34537180)
- lipoxin A4 inhibits the reaction [[Ovalbumin results in increased inflammatory response] which results in increased eosinophil migration], in Lung, Eosinophils (PMID 34537180)
- [Nanotubes, Carbon co-treated with Ovalbumin] results in increased eosinophil migration, in Lung (PMID 25807359)
- [Ovalbumin co-treated with aluminum sulfate] results in increased eosinophil migration, in Lung, Eosinophils (PMID 38754639)
- [[Ovalbumin co-treated with bisphenol A] results in increased inflammatory response] which results in increased eosinophil migration, in Lung (PMID 31788436)
- [Ovalbumin co-treated with butylbenzyl phthalate] results in increased eosinophil migration, in Lung (PMID 28392331)
- [[Ovalbumin co-treated with butylbenzyl phthalate] results in increased inflammatory response] which results in increased eosinophil migration, in Lung (PMID 28392331)
- [Ovalbumin co-treated with Particulate Matter] results in increased eosinophil migration, in Lung, Eosinophils (PMID 35335934)
- [[Ovalbumin co-treated with Particulate Matter] results in increased leukocyte migration involved in inflammatory response] which results in increased eosinophil migration, in Lung, Eosinophils (PMID 35335934)
- Ovalbumin results in increased eosinophil migration, in Lung (PMID 25807359, 33640443)
- Ovalbumin results in increased eosinophil migration, in Lung, Eosinophils (PMID 34537180)
- Ovalbumin results in increased eosinophil migration, in Nose (PMID 37195255)
- [Ovalbumin results in increased inflammatory response] which results in increased eosinophil migration, in Lung (PMID 31836503)
- [Ovalbumin results in increased inflammatory response] which results in increased eosinophil migration, in Lung, Eosinophils (PMID 34537180)
- [Ovalbumin results in increased leukocyte migration involved in inflammatory response] which results in increased eosinophil migration, in Lung (PMID 32725971, 33640443, 37004399)
- Particulate Matter promotes the reaction [[Ovalbumin results in increased inflammatory response] which results in increased eosinophil migration], in Lung (PMID 31836503)
- Particulate Matter promotes the reaction [[Ovalbumin results in increased leukocyte migration involved in inflammatory response] which results in increased eosinophil migration], in Lung (PMID 32725971)
- STAT1 protein affects the reaction [[Ovalbumin co-treated with Nanotubes, Carbon] results in increased eosinophil migration], in Lung (PMID 25807359)
- TLR2 protein affects the reaction [[Ovalbumin co-treated with aluminum sulfate] results in increased eosinophil migration], in Lung, Eosinophils (PMID 38754639)
- TLR2 protein affects the reaction [[Ovalbumin results in increased inflammatory response] which results in increased eosinophil migration], in Lung (PMID 31836503)
- TLR2 protein affects the reaction [Particulate Matter promotes the reaction [[Ovalbumin results in increased inflammatory response] which results in increased eosinophil migration]], in Lung (PMID 31836503)
- TLR2 protein affects the reaction [U 0126 inhibits the reaction [[Ovalbumin co-treated with aluminum sulfate] results in increased eosinophil migration]], in Lung, Eosinophils (PMID 38754639)
- U 0126 inhibits the reaction [[Ovalbumin co-treated with aluminum sulfate] results in increased eosinophil migration], in Lung, Eosinophils (PMID 38754639)
- yupingfeng inhibits the reaction [[Ovalbumin results in increased leukocyte migration involved in inflammatory response] which results in increased eosinophil migration], in Lung (PMID 37004399)
- hydroxysafflor yellow A inhibits the reaction [[Ovalbumin affects glutathione metabolic process] which results in decreased abundance of Glutathione] (PMID 37195255)
- Ovalbumin affects glutathione metabolic process, in Lung (PMID 33146439)
- Ovalbumin affects glutathione metabolic process (PMID 37195255)
- [Ovalbumin affects glutathione metabolic process] which results in decreased abundance of Glutathione, in Lung (PMID 33146439)
- [Ovalbumin affects glutathione metabolic process] which results in decreased abundance of Glutathione (PMID 37195255)
- syringin inhibits the reaction [[Ovalbumin affects glutathione metabolic process] which results in decreased abundance of Glutathione], in Lung (PMID 33146439)
- hydroxysafflor yellow A inhibits the reaction [[Ovalbumin results in increased histamine secretion] which results in increased secretion of Histamine], in Serum (PMID 37195255)
- Olopatadine Hydrochloride inhibits the reaction [Ovalbumin results in increased histamine secretion], in Serum (PMID 31672514)
- Ovalbumin affects histamine secretion, in Serum (PMID 37195255)
- Ovalbumin results in increased histamine secretion, in Serum (PMID 31672514, 37195255)
- [Ovalbumin results in increased histamine secretion] which results in increased secretion of Histamine, in Serum (PMID 37195255)
- Quercetin inhibits the reaction [Ovalbumin results in increased histamine secretion], in Serum (PMID 31672514)
- Apigenin inhibits the reaction [Ovalbumin results in increased histamine secretion involved in inflammatory response], in Serum (PMID 36350155)
- bufotalin inhibits the reaction [[Ovalbumin results in increased histamine secretion involved in inflammatory response] which results in increased secretion of Histamine], in Serum (PMID 36455750)
- Dexamethasone inhibits the reaction [Ovalbumin results in increased histamine secretion involved in inflammatory response], in Serum (PMID 36350155)
- Ovalbumin results in increased histamine secretion involved in inflammatory response, in Serum (PMID 29170047, 36350155)
- [Ovalbumin results in increased histamine secretion involved in inflammatory response] which results in increased secretion of Histamine, in Serum (PMID 36455750)
- Ovalbumin affects icosanoid metabolic process, in Lung (PMID 33146439)
- [Ovalbumin affects icosanoid metabolic process] which results in increased abundance of Thromboxane B2, in Lung (PMID 33146439)
- syringin inhibits the reaction [[Ovalbumin affects icosanoid metabolic process] which results in increased abundance of Thromboxane B2], in Lung (PMID 33146439)
- 3'-O-(4-benzoyl)benzoyladenosine 5'-triphosphate promotes the reaction [Ovalbumin results in increased IgE immunoglobulin complex, circulating], in Serum (PMID 29545090)
- Adenosine Triphosphate promotes the reaction [Ovalbumin results in increased IgE immunoglobulin complex, circulating], in Serum (PMID 29545090)
- [[Air Pollutants results in increased abundance of Particulate Matter] which co-treated with Ovalbumin] results in increased IgE immunoglobulin complex, circulating, in Serum (PMID 32846909)
- benzyloxycarbonyltyrosyl-valyl-alanyl-aspartic acid fluoromethyl ketone inhibits the reaction [Ovalbumin results in increased IgE immunoglobulin complex, circulating], in Serum (PMID 29545090)
- coomassie Brilliant Blue inhibits the reaction [Ovalbumin results in increased IgE immunoglobulin complex, circulating], in Serum (PMID 29545090)
- Dexamethasone inhibits the reaction [Ovalbumin results in increased IgE immunoglobulin complex, circulating], in Serum (PMID 31669322)
- Glyburide inhibits the reaction [Ovalbumin results in increased IgE immunoglobulin complex, circulating], in Serum (PMID 29545090)
- Ovalbumin results in increased IgE immunoglobulin complex, circulating, in Serum (PMID 29545090, 30969813, 31669322)
- Particulate Matter promotes the reaction [Ovalbumin results in increased IgE immunoglobulin complex, circulating], in Serum (PMID 30969813)
- saikosaponin D inhibits the reaction [Ovalbumin results in increased IgE immunoglobulin complex, circulating], in Serum (PMID 31669322)
- Dexamethasone inhibits the reaction [Ovalbumin results in increased IgG immunoglobulin complex, circulating], in Serum (PMID 31669322)
- Ovalbumin results in increased IgG immunoglobulin complex, circulating, in Serum (PMID 31669322)
- saikosaponin D inhibits the reaction [Ovalbumin results in increased IgG immunoglobulin complex, circulating], in Serum (PMID 31669322)
- hydroxysafflor yellow A inhibits the reaction [Ovalbumin affects immunoglobulin production], in Serum (PMID 37195255)
- Ovalbumin affects immunoglobulin production, in Serum (PMID 37195255)
- Apigenin inhibits the reaction [Ovalbumin results in increased immunoglobulin production involved in immunoglobulin-mediated immune response], in Serum (PMID 36350155)
- Benzofurans analog inhibits the reaction [Ovalbumin results in increased immunoglobulin production involved in immunoglobulin-mediated immune response], in Lung (PMID 30696844)
- Dexamethasone inhibits the reaction [Ovalbumin results in increased immunoglobulin production involved in immunoglobulin-mediated immune response], in Serum (PMID 36350155)
- montelukast inhibits the reaction [Ovalbumin results in increased immunoglobulin production involved in immunoglobulin-mediated immune response], in Lung (PMID 30696844)
- [Ovalbumin co-treated with bisphenol A] results in increased immunoglobulin production involved in immunoglobulin-mediated immune response, in Serum (PMID 29737898)
- Ovalbumin results in increased immunoglobulin production involved in immunoglobulin-mediated immune response, in Serum (PMID 29170047, 29737898, 36350155)
- Ovalbumin results in increased immunoglobulin production involved in immunoglobulin-mediated immune response, in Lung (PMID 30696844)
- atractylodin inhibits the reaction [Ovalbumin results in increased inflammatory response], in Bronchioles (PMID 34152691)
- Azacitidine inhibits the reaction [[Ovalbumin co-treated with butylbenzyl phthalate] results in increased inflammatory response], in Lung (PMID 28392331)
- [bisphenol A results in increased susceptibility to Ovalbumin] which results in increased inflammatory response, in Lung (PMID 32012983)
- Dexamethasone inhibits the reaction [Ovalbumin results in increased inflammatory response], in Nose (PMID 31669322)
- hydroxysafflor yellow A inhibits the reaction [Ovalbumin results in increased inflammatory response], in Lung (PMID 37195255)
- lipoxin A4 inhibits the reaction [Ovalbumin results in increased inflammatory response], in Lung (PMID 34537180)
- lipoxin A4 inhibits the reaction [[Ovalbumin results in increased inflammatory response] which results in increased neutrophil migration], in Lung, Neutrophils (PMID 34537180)
- [Ovalbumin co-treated with bisphenol A] results in increased inflammatory response, in Lung (PMID 31788436)
- [[Ovalbumin co-treated with bisphenol A] results in increased inflammatory response] which results in increased lymphocyte migration, in Lung (PMID 31788436)
- [Ovalbumin co-treated with butylbenzyl phthalate] results in increased inflammatory response, in Lung (PMID 28392331)
- Ovalbumin results in increased inflammatory response, in Nose (PMID 31669322)
- Ovalbumin results in increased inflammatory response, in Eye, Cornea (PMID 31672514)
- Ovalbumin results in increased inflammatory response, in Eye, Conjunctiva (PMID 31672514)
- Ovalbumin results in increased inflammatory response, in Lung (PMID 31836503, 34537180, 37004399)
- Ovalbumin results in increased inflammatory response, in Bronchioles (PMID 34152691)
- [Ovalbumin results in increased inflammatory response] which results in decreased macrophage migration, in Lung (PMID 37004399)
- [Ovalbumin results in increased inflammatory response] which results in increased leukocyte migration involved in inflammatory response, in Lung (PMID 31836503)
- [Ovalbumin results in increased inflammatory response] which results in increased lymphocyte migration, in Lung (PMID 31836503)
- [Ovalbumin results in increased inflammatory response] which results in increased mononuclear cell migration, in Lung (PMID 31836503)
- [Ovalbumin results in increased inflammatory response] which results in increased neutrophil migration, in Lung (PMID 31836503)
- [Ovalbumin results in increased inflammatory response] which results in increased neutrophil migration, in Lung, Neutrophils (PMID 34537180)
- Particulate Matter promotes the reaction [Ovalbumin results in increased inflammatory response], in Lung (PMID 31836503)
- Particulate Matter promotes the reaction [[Ovalbumin results in increased inflammatory response] which results in increased leukocyte migration involved in inflammatory response], in Lung (PMID 31836503)
- Particulate Matter promotes the reaction [[Ovalbumin results in increased inflammatory response] which results in increased lymphocyte migration], in Lung (PMID 31836503)
- Particulate Matter promotes the reaction [[Ovalbumin results in increased inflammatory response] which results in increased mononuclear cell migration], in Lung (PMID 31836503)
- Particulate Matter promotes the reaction [[Ovalbumin results in increased inflammatory response] which results in increased neutrophil migration], in Lung (PMID 31836503)
- saikosaponin D inhibits the reaction [Ovalbumin results in increased inflammatory response], in Nose (PMID 31669322)
- TLR2 protein affects the reaction [Ovalbumin results in increased inflammatory response], in Lung (PMID 31836503)
- TLR2 protein affects the reaction [[Ovalbumin results in increased inflammatory response] which results in increased leukocyte migration involved in inflammatory response], in Lung (PMID 31836503)
- TLR2 protein affects the reaction [[Ovalbumin results in increased inflammatory response] which results in increased lymphocyte migration], in Lung (PMID 31836503)
- TLR2 protein affects the reaction [[Ovalbumin results in increased inflammatory response] which results in increased mononuclear cell migration], in Lung (PMID 31836503)
- TLR2 protein affects the reaction [[Ovalbumin results in increased inflammatory response] which results in increased neutrophil migration], in Lung (PMID 31836503)
- TLR2 protein affects the reaction [Particulate Matter promotes the reaction [Ovalbumin results in increased inflammatory response]], in Lung (PMID 31836503)
- TLR2 protein affects the reaction [Particulate Matter promotes the reaction [[Ovalbumin results in increased inflammatory response] which results in increased leukocyte migration involved in inflammatory response]], in Lung (PMID 31836503)
- TLR2 protein affects the reaction [Particulate Matter promotes the reaction [[Ovalbumin results in increased inflammatory response] which results in increased lymphocyte migration]], in Lung (PMID 31836503)
- TLR2 protein affects the reaction [Particulate Matter promotes the reaction [[Ovalbumin results in increased inflammatory response] which results in increased mononuclear cell migration]], in Lung (PMID 31836503)
- TLR2 protein affects the reaction [Particulate Matter promotes the reaction [[Ovalbumin results in increased inflammatory response] which results in increased neutrophil migration]], in Lung (PMID 31836503)
- wogonin inhibits the reaction [Ovalbumin results in increased inflammatory response], in Lung (PMID 37004399)
- yupingfeng inhibits the reaction [[Ovalbumin results in increased inflammatory response] which results in decreased macrophage migration], in Lung (PMID 37004399)
- 2-(1,3-dimethyl-2,6-dioxo-1,2,3,6-tetrahydro-7H-purin-7-yl)-N-(4-isopropylphenyl)acetamide inhibits the reaction [[Ovalbumin co-treated with Formaldehyde] results in increased interleukin-1 beta production], in Lung (PMID 23671638)
- capsazepine inhibits the reaction [[Ovalbumin co-treated with Formaldehyde] results in increased interleukin-1 beta production], in Lung (PMID 23671638)
- [Ovalbumin co-treated with Formaldehyde] results in increased interleukin-1 beta production, in Lung (PMID 23671638)
- 2-(1,3-dimethyl-2,6-dioxo-1,2,3,6-tetrahydro-7H-purin-7-yl)-N-(4-isopropylphenyl)acetamide inhibits the reaction [[Ovalbumin co-treated with Formaldehyde] results in increased interleukin-4 production], in Lung (PMID 23671638)
- capsazepine inhibits the reaction [[Ovalbumin co-treated with Formaldehyde] results in increased interleukin-4 production], in Lung (PMID 23671638)
- [Ovalbumin co-treated with Formaldehyde] results in increased interleukin-4 production, in Lung (PMID 23671638)
- Ovalbumin results in increased isotype switching to IgE isotypes, in Serum (PMID 34624383)
- Curcumin inhibits the reaction [[Ovalbumin co-treated with lipopolysaccharide, Escherichia coli O111 B4] results in increased lactate dehydrogenase activity], in Serum (PMID 34998855)
- [Dexamethasone co-treated with Curcumin] inhibits the reaction [[Ovalbumin co-treated with lipopolysaccharide, Escherichia coli O111 B4] results in increased lactate dehydrogenase activity], in Serum (PMID 34998855)
- Dexamethasone inhibits the reaction [[Ovalbumin co-treated with lipopolysaccharide, Escherichia coli O111 B4] results in increased lactate dehydrogenase activity], in Serum (PMID 34998855)
- [Ovalbumin co-treated with lipopolysaccharide, Escherichia coli O111 B4] results in increased lactate dehydrogenase activity, in Serum (PMID 34998855)
- [Dexamethasone co-treated with Curcumin] inhibits the reaction [[Ovalbumin co-treated with lipopolysaccharide, Escherichia coli O111 B4] affects L-aspartate:2-oxoglutarate aminotransferase activity], in Serum (PMID 34998855)
- Dexamethasone inhibits the reaction [[Ovalbumin co-treated with lipopolysaccharide, Escherichia coli O111 B4] affects L-aspartate:2-oxoglutarate aminotransferase activity], in Serum (PMID 34998855)
- [Ovalbumin co-treated with lipopolysaccharide, Escherichia coli O111 B4] affects L-aspartate:2-oxoglutarate aminotransferase activity, in Serum (PMID 34998855)
- hydroxysafflor yellow A inhibits the reaction [Ovalbumin results in increased leukocyte migration], in Nose (PMID 37195255)
